hypothetical protein (fimL, PA1822)

Organism: Pseudomonas aeruginosa PAO1
Location: Cytoplasmic
General function: phosphorelay signal transduction system
Specific function: signal transducer activity

Gene Ontology:
Function: signal transducer activity
Process: phosphorelay signal transduction system